Reduced, mucosal defense
Key event 1405, AOP-Wiki

Level of organisation: Tissue
Upstream events: Decreased, mucosal blood flow; Decreased, mucous; Decreased, bicarbonate; Decrease, surfactant
Downstream events: Activated, gastric ulcer formation

Part of:
- NSAID induced PTGS1 inactivation to gastric ulcer (AOP 227, as key event)
- Helicobacter pylori to gastric ulcer (AOP 229, as key event)